Automatic matches of the figure's words to Homo sapiens gene names (unchecked): SIGIRR, NLRC5, NKILA, CITED2

Caption: A simplified overview of the NF-κB signalling pathway in which a ligand-activated receptor (e.g. TNFR, IL-1R, TLR4) assembles and activates a signalosome complex which activates the ‘IKK kinases’ TAK1 or NIK. The activated IKKs phosphorylate IκBα to promote its proteasomal degradation, thereby releasing NF-κB (represented as a p65:p50 heterodimer) to enter nucleus and drive gene expression. Feedback regulation operates at virtually all levels of the pathway, from receptors to NF-κB gene transcription itself, as represented by the following examples. sTLR4, a soluble extracellular decoy receptor, is expressed following lipopolysaccharide stimulation and inhibits LPS-induced signalling by sequestration of LPS and/or blockade of the interaction between TLR4 and its co-receptors. SIGIRR is a transmembrane decoy receptor that lacks critical residues that are essential for signalling by IL-1R and so disrupts IL-1R receptor signalling. IRAK-M lacks kinase activity and disrupts IRAK-4-mediated phosphorylation of IRAK-1 and downstream IKK/NF-κB activation. A20 is a deubiquitylase that is expressed following NF-κB activation and removes K63 ubiquitin chains from multiple components to disrupt signalosome function; it also promotes K48-linked unbiquitylation and degradation of RIPK1; both effects block IKK activation and so prevent NF-κB activation. In the non-canonical pathway of NF-κB activation, stabilisation of NIK leads to phosphorylation and activation of IKKα to activate NF-κB; however, IKKα in turn phosphorylates the C-terminus of NIK to promote its proteasomal degradation as an inhibitory feedback mechanism to restore homeostasis. PP4R1, a regulatory subunit of the PP4c Ser–Thr phosphatase is expressed following activation of the T cell receptor and recruits PP4c to IKKα/β and catalyses their dephosphorylation and inactivation. NLRC5 expression is indirectly induced by LPS-dependent NF-κB activation via the NF-κB target gene, IFN-γ; NLRC5 binds to the IKKα/β kinase domains and blocks the binding of NEMO. NF-κB interacting long non-coding RNA (NKILA) is an LPS, IL-1β and TNFα-inducible NF-κB-regulated transcript that interacts with the NF-κB:IκBα complex in the cytoplasm and blocks IKK-dependent phosphorylation of IκBα. IκBα is itself an NF-κB target gene and de novo expressed IκBα can inhibit NF-κB activity by disrupting its interaction with DNA and by shifting the equilibrium of NF-κB subunit localisation from the nucleus to the cytoplasm. Finally, a variety of transcriptional repressors are recruited to DNA-bound NF-κB to inhibit gene transcription; an example is CITED2 which binds to the NF-κB coactivator p300, preventing p65 acetylation and inhibiting retention of p65 at target promoters. Further details on these exemplars of feedback regulation are provided in the text.
Paper: Inhibitory feedback control of NF-κB signalling in health and disease. Jack A. Prescott, et al. Biochem J. 2021 Jul 16;478(13):2619-2664. PMC8286839, F7
Pathway figure: Feedback inhibition arising from NFKB activation operates at all levels in the pathway
